MNXR167020: reaction in the MetaNetX namespace

Reaction: diphosphate + thiophene-2-carbonyl-CoA + AMP = ATP + CoA + thiophene-2-carboxylate
Mass and charge balanced.
Compounds:
- diphosphate (MNXM11; chebi:33019), HO7P2, charge -3, SMILES [H]OP(=O)([O-])OP(=O)([O-])[O-]
- thiophene-2-carbonyl-CoA (MNXM4846; chebi:57395), C26H34N7O17P3S2, charge -4, SMILES CC(C)(COP(=O)([O-])OP(=O)([O-])OC[C@H]1O[C@@H](N2C=NC3=C2N=CN=C3N)[C@H](O)[C@@H]1OP(=O)([O-])[O-])[C@@H](O)C(=O)NCCC(=O)NCCSC(=O)C1=CC=CS1
- AMP (MNXM728294; chebi:456215), C10H12N5O7P, charge -2, SMILES NC1=NC=NC2=C1N=CN2[C@@H]1O[C@H](COP(=O)([O-])[O-])[C@@H](O)[C@H]1O
- ATP (MNXM3; chebi:30616), C10H12N5O13P3, charge -4, SMILES NC1=NC=NC2=C1N=CN2[C@@H]1O[C@H](COP(=O)([O-])OP(=O)([O-])OP(=O)([O-])[O-])[C@@H](O)[C@H]1O
- CoA (MNXM727276; chebi:57287), C21H32N7O16P3S, charge -4, SMILES CC(C)(COP(=O)([O-])OP(=O)([O-])OC[C@H]1O[C@@H](N2C=NC3=C2N=CN=C3N)[C@H](O)[C@@H]1OP(=O)([O-])[O-])[C@@H](O)C(=O)NCCC(=O)NCCS
- thiophene-2-carboxylate (MNXM83583; chebi:71237), C5H3O2S, charge -1, SMILES O=C([O-])C1=CC=CS1

The same reaction in each source database:
- Rhea 34867: thiophene-2-carboxylate + ATP + CoA = thiophene-2-carbonyl-CoA + AMP + diphosphate
